Automatic matches of the figure's words to Homo sapiens gene names (unchecked): BCL2, BAX, BID
Automatic matches of the figure's words to Mus musculus gene names (unchecked): Bcl2, Bax, Bid, Paf

Caption: TRAIL (TNF-related apoptosis-inducing ligand)-mediated signaling. TRAIL transduces the signals intracellularly through death receptors. Death-inducible signaling complex (DISC) is formed by the interaction of the death receptor Fas-associated protein with death domain (FADD) and pro-caspase-8. Formation of DISC is necessary for the activation of caspase-8. Caspase-8 activates its downstream effector caspase-3. However, caspase-8 may also proteolytically process Bid to initialize the intrinsic pathway. The intrinsic pathway is triggered following entry of truncated Bid into mitochondria. Cytochrome c and SMAC are released from mitochondria and an apoptosome was formed in the cytoplasm by the assembly of apoptotic protease activating factor (APAF), cytochrome c, and pro-caspase-9. The apoptosome is necessary for the activation of caspase-9 and it can further activate caspase-3 to induce apoptosis in cancer cells. In healthy cells, APAF is present as an autoinhibitory monomer. However, mitochondrial outer membrane permeabilization (MOMP) and subsequent release of cytochrome c unlocks APAF.
Paper: Natural Product Mediated Regulation of Death Receptors and Intracellular Machinery: Fresh from the Pipeline about TRAIL-Mediated Signaling and Natural TRAIL Sensitizers. Durray Shahwar, et al. Int J Mol Sci. 2019 Apr;20(8):2010. PMC6515249, F1
Pathway figure: TRAIL (TNF-related apoptosis-inducing ligand)-mediated signaling
